Drug: Ethyl butylacetylaminopropionate (JAN)
KEGG drug D11818

Properties
* Formula: C11H21NO3
* Exact mass: 215.1521
* Mol weight: 215.29

Efficacy
* Pesticide

Comment
* Same as: C18830

Cross-references
* CAS: 52304-36-6
* PubChem: 405226683
